Novel microbiome metabolic modulator improves the growth performance of broiler chickens in multiple trials and modulates targeted energy and amino acid metabolic pathways in the cecal metagenome
A novel microbiome metabolic modulator improves the growth performance of broiler chickens in multiple trials and modulates targeted energy and amino acid metabolic pathways in the cecal metagenome. M.C. Walsh, et al. Poult Sci. 2021 Mar;100(3):100800. PMC8187877, F3

Schematic representation of the known pathways for propionate formation in gut bacteria (based on the study by ), with emphasis on the acrylate pathway, highlighted in gray.
